Proposed bioflocculant (BF) synthetic pathway and the genes of Citrobacter freundii IFO 13545 involved in the pathway
Biosynthetic Pathway and Genes of Chitin/Chitosan-Like Bioflocculant in the Genus Citrobacter. Masahiro Takeo, et al. Polymers (Basel). 2018 Mar;10(3):237. PMC6414854, F1

Proposed bioflocculant (BF) synthetic pathway and the genes of Citrobacter freundii IFO 13545 involved in the pathway. Blue arrows and gene names indicate the proposed BF synthetic pathway and the genes encoding the enzymes involved in this pathway. The genes underlined in red were used in a qRT-PCR study to determine the level of gene expression in glucose medium (GM) and in acetate medium (AM). Abbreviations: BF, bioflocculant; GO, glyoxylate; P, phosphate; P2, diphosphate; DHAP, dihyroxyacetone-P; PEP, phosphoenolpyruvate; GlcN, glucosamine; GlcNAc, N-acetylglucosamine.

Text mining of the figure suggests these Homo sapiens genes: ENO2, SDHB, ENO3, ENO1, PHKA2, FBXO3, TNK2, NF2, ENO4, PAEP, FBP1, PRKG1, RASA1, MAP4K3, PTCRA, ZBTB22, NAGA
